CPT1A
Organism: Homo sapiens
Identifier: P50416
Protein name: Carnitine O-palmitoyltransferase 1, liver isoform

Regulation collected from pathway and interaction resources:
1. Signalling regulators without a cited paper, each activates CPT1A: CITED2, CREBBP, EP300, FOXA2, MED1, NCOA1, NRIP1, PPARD, PPARG, PPARGC1A, RXRA, RXRB, RXRG, SRA1, STAT3 [Wang]
2. Signalling regulators without a cited paper, each inhibits CPT1A: JUN, PPARA, RELA, SP1, STAT5A, STAT5B [Wang]
3. PPARA (Peroxisome proliferator-activated receptor alpha) activates (majority of sources) or inhibits CPT1A [ExTRI, GEREDB, KEGG, NTNU.Curated, RegNetwork, SIGNOR, TRED, TRRUST, DoRothEA confidence A; PMID 11171094, 15356291, 15489052, 16177188, 17150915, 18566121, 19710929, 20638986, 20656057, 24146969]
4. CREB1 (Cyclic AMP-responsive element-binding protein 1) induces transcription of CPT1A [ExTRI, KEGG, NTNU.Curated, RegNetwork, TRED, DoRothEA confidence A; PMID 12107181]
5. FOXO1 (Forkhead box protein O1) induces transcription of CPT1A [ExTRI, NTNU.Curated; PMID 22533991]
6. NCOR1 (Nuclear receptor corepressor 1) represses transcription of CPT1A [GOA; PMID 19955185]
7. PPARD (Peroxisome proliferator-activated receptor delta) induces transcription of CPT1A [ExTRI, NTNU.Curated; PMID 17540403]
8. Transcription factors without a cited paper, each regulates transcription of CPT1A: E2F1 [ReMap, RegNetwork, TRED, DoRothEA confidence B]; PPARG, RXRA [KEGG, ReMap, DoRothEA confidence B]
9. hsa-miR-124-3p targets the mRNA of CPT1A [miRTarBase; PMID 32013257]
10. hsa-miR-328-3p targets the mRNA of CPT1A [miRTarBase; PMID 34045663]
11. hsa-miR-33a-5p targets the mRNA of CPT1A [miRTarBase; PMID 27199118]
12. hsa-miR-370-3p targets the mRNA of CPT1A [miRTarBase; PMID 20124555]
13. Small molecules without a cited paper, each acts on CPT1A: 126941, 2723601, 30323, 31703, 5978, 6253, 667490 [CancerDrugsDB]

Intercellular roles and location: intracellular, transmembrane